# acetylxylan esterase
KEGG ortholog K05972
Symbol: AXE1
EC: 3.1.1.72

Functional classification:
* KEGG Orthology (KO) > Not Included in Pathway or Brite > Unclassified: metabolism > Enzymes with EC numbers
* Enzymes > 3. Hydrolases > 3.1  Acting on ester bonds > 3.1.1  Carboxylic-ester hydrolases > 3.1.1.72  acetylxylan esterase

Cross-references:
* GO: 0046555

References:
* Margolles-Clark E et al. Acetyl xylan esterase from Trichoderma reesei contains an active-site serine residue and a cellulose-binding domain. Eur J Biochem 237:553-60 (1996) PMID:8647098
